4-methylthiobutylhydroximoyl-cysteinylglycine (cpd23391) in ModelSEED biochemistry

formula C10H19N3O4S2, charge 0, mass 309.0; SMILES CSCCC/C(=N/O)SC[C@H]([NH3+])C(=O)NCC(=O)[O-]; InChIKey CRFBBNBNLWWNBP-LJVSZVHQSA-N

Synonyms: (E)-1-(L-cysteinylglycin-S-yl)-N-hydroxy-omega-(methylsulfanyl)butan-1-imine; (Z)-1-(L-cysteinylglycin-S-yl)-N-hydroxy-omega-(methylsulfanyl)butan-1-imine

MetaCyc CPD-12391

Formed in:
- H2O + 4-methylthiobutylhydroximoyl-glutathione <=> L-Glutamate + 4-methylthiobutylhydroximoyl-cysteinylglycine (rxn21819)
Consumed in:
- H2O + 4-methylthiobutylhydroximoyl-cysteinylglycine <=> H+ + L-Serylglycine + 4-Methylthiobutylthiohydroximate (rxn21827)
- H2O + 4-methylthiobutylhydroximoyl-cysteinylglycine <=> Glycine + S-(4-methylthiobutylhydroximoyl)-L-cysteine (rxn43940)